NAD(+) biosynthesis in Mycolicibacterium paratuberculosis (strain ATCC BAA-968 / K-10) (Mycobacterium paratuberculosis)

Class: Cofactor biosynthesis

Sub-pathway: deamido-NAD(+) from nicotinate D-ribonucleotide
Step 1 of 1: Probable nicotinate-nucleotide adenylyltransferase, gene nadD (MAP_2244c), UniProt Q73XR5, EC 2.7.7.18
  nicotinate beta-D-ribonucleotide + ATP + H(+) = deamido-NAD(+) + diphosphate [RHEA:22860]
  Evidence for the pathway: by sequence model

Sub-pathway: quinolinate from iminoaspartate
Step 1 of 1: Quinolinate synthase, gene nadA (MAP_1289), UniProt Q740Q3, EC 2.5.1.72
  iminosuccinate + dihydroxyacetone phosphate => quinolinate + phosphate + 2 H2O + H(+) [RHEA:25888]
  Cofactors: [4Fe-4S] cluster
  Location: Cytoplasm
  Evidence for the pathway: by sequence model
